microRNA: hsa-miR-3940-3p
Species: Homo sapiens
Database: miRTarBase
Content: experimentally tested microRNA to target interactions; genes are those of the organism named

Weak evidence from HITS-CLIP, PMID 19536157 (3):
LTBP2, RAB11B, NPAS1

Weak evidence from HITS-CLIP, PMID 23313552 (2):
- ATG9A (autophagy related 9A)
- SCUBE3 (signal peptide, CUB domain and EGF like domain containing 3)

Weak evidence from HITS-CLIP, PMID 23706177 (2):
QPCTL, CA5B

Weak evidence from HITS-CLIP, PMID 23824327 (8):
- GPR75 (G protein-coupled receptor 75)
- NRXN3 (neurexin 3)
- POLA2 (DNA polymerase alpha 2, accessory subunit)
- SH2B3 (SH2B adaptor protein 3)
- SIGLEC9 (sialic acid binding Ig like lectin 9)
- TIMELESS (timeless circadian regulator)
- ZNF286A (zinc finger protein 286A)
- ZNF286B (zinc finger protein 286B (pseudogene))

Weak evidence from HITS-CLIP, PMID 28735896 (1):
- LAD1 (ladinin 1)

Weak evidence from PAR-CLIP, PMID 20371350 (5):
SPRING1 TRAF6 AKR1B10 HRH2 POU2F1

Weak evidence from PAR-CLIP, PMID 22012620 (1):
- KXD1 (KxDL motif containing 1)

Weak evidence from PAR-CLIP, PMID 22291592 (2):
CFAP410, EHD4

Weak evidence from PAR-CLIP, PMID 23446348 (3):
BLOC1S3 BIRC5 CCBE1

Weak evidence from PAR-CLIP, PMID 23592263 (15):
ASB6 CYTH1 HASPIN KDM6B MELTF MLLT1 NAV1 NRGN PPP1R11 PURB RPL18A RXRA SGPP2 TMEM41B ZNF585B

Weak evidence from PAR-CLIP, PMID 23708386 (1):
MON1B

Weak evidence from PAR-CLIP, PMID 26701625 (7):
ZBTB46, TERF2, STK10, BCL2L1, ORAI2, EIF1AD, GPAT4

Weak evidence from PAR-CLIP, PMID 27292025 (3):
- RILPL1 (Rab interacting lysosomal protein like 1)
- TMEM250 (transmembrane protein 250)
- TRPM6 (transient receptor potential cation channel subfamily M member 6)
